Ligand: Thymidine
Organism: Mus musculus

Receptors in cell-cell communication lists:
Slc29a1 (Equilibrative nucleoside transporter 1): listed by MEBOCOST; metabolite transporter
Slc29a2 (Equilibrative nucleoside transporter 2): listed by MEBOCOST; metabolite transporter